Organism: Acidiphilium cryptum (strain JF-5)

Member: Glycerol-3-phosphate dehydrogenase [NAD(P)+], gene gpsA (Acry_1484), UniProt A5FYL0, EC 1.1.1.94
  dihydroxyacetone phosphate + NADH + H(+) => sn-glycerol 3-phosphate + NAD(+) [RHEA:11092]
  dihydroxyacetone phosphate + NADPH + H(+) => sn-glycerol 3-phosphate + NADP(+) [RHEA:11096]
  Location: Cytoplasm
  Evidence for the pathway: by sequence model

Pathway: glycerophospholipid metabolism (membrane lipid metabolism) in Acidiphilium cryptum (strain JF-5).
